Methomyl
Musca domestica, Comparative Toxicogenomics Database, MeSH D008724

Interactions in context:
- ACHE protein polymorphism results in decreased susceptibility to Methomyl (PMID 2904862)
